Organism: Homo sapiens
Source: DisGeNet, disease

Members (15):
- AGER, CACNA2D1, CXCR4, CYP17A1, GAL, GFRA1, GRM5, HMGB1, HTR2C, NTRK1, OPRM1, SCN10A, SCN9A, TAC1, TNF

Category: Neuralgia, Stump